SynGO synapse annotation of Epha4
GO-CAM causal activity model. Organism: Rattus norvegicus.
Rationale: Fig.1: "Inhibition of Cdk5 activity attenuates the ephrin-A1-stimulated dendritic spine retraction of pyramidal neurons in organotypic hippocampal slices" - "Ephrin-A1 reduced the spine density in pSUPER and pSUPER-C42 RNAi-transfected neurons, but it did not reduce the spine density in EphA4-knockdown neurons (Fig. 1d,e)." Fig.5: "Cdk5 activity regulates ephrin-A1-stimulated EphA4 activation and RhoA activity in neurons" Fig.7: "Cdk5 phosphorylation of ephexin1 regulates EphA4-dependent GEF activity". Experimental description: Supplementary methods: Primary cortical and hippocampal neurons were prepared from embryonic day 18-19 rat embryos
Gene products: Epha4

Annotated activities:
1. activity of Epha4 [RNAi, cell fractionation, cell-based assay, confocal microscopy, over expression analysis, pharmacological assay, qualitative western immunoblotting: PMID 17143272]
   part of: regulation of synapse pruning (occurs in glutamatergic synapse (part of hippocampal formation)) [PMID 17143272]